# Efnb2
Organism: Mus musculus
Protein name: Ephrin-B2

Receptors in cell-cell communication lists:
Ephb1 (Ephrin type-B receptor 1): listed by Baccin 2020, Cain 2020, CellChatDB v2, CellTalkDB, ConnectomeDB2025, Ding 2016, LIANA mouse consensus, NicheNet v1, OmniPath ligrecextra, Skelly 2018, Yuzwa 2016; EPHB signalling; cell-cell contact; inferred from the human pair; stimulation; membrane ligand; curators' verdict: correct; PMID 15114347, 9259557, 15777695, 22568954, 8559144, 10066262, 9330863, 24003208, 9576626, 11114742, 23331499
Epha4 (Ephrin type-A receptor 4): listed by Baccin 2020, Cain 2020, CellChatDB v2, CellTalkDB, ConnectomeDB2025, Ding 2016, LIANA mouse consensus, NicheNet v1, OmniPath ligrecextra, Skelly 2018; EPHB signalling; cell-cell contact; stimulation; membrane ligand; curators' verdict: correct; PMID 15114347, 22243746, 12761826, 26552760, 22568954, 19836338, 9330863, 24003208, 19875447
Ephb2 (Ephrin type-B receptor 2): listed by Baccin 2020, Cain 2020, CellChatDB v2, CellTalkDB, ConnectomeDB2025, Ding 2016, LIANA mouse consensus, NicheNet v1, OmniPath ligrecextra, Skelly 2018; EPHB signalling; cell-cell contact; stimulation; membrane ligand; curators' verdict: not expressed; PMID 15114347, 11780069, 18713744, 22568954, 24003208, 11114742, 33961781, 9330863, 23331499, 28719605, 9267020
Ephb3 (Ephrin type-B receptor 3): listed by Baccin 2020, Cain 2020, CellChatDB v2, CellTalkDB, ConnectomeDB2025, Ding 2016, LIANA mouse consensus, NicheNet v1, OmniPath ligrecextra, Skelly 2018; EPHB signalling; cell-cell contact; stimulation; membrane ligand; curators' verdict: not expressed; PMID 15114347, 22568954, 24003208, 11114742, 8559144, 9330863, 23331499, 9576626
Ephb4 (Ephrin type-B receptor 4): listed by Baccin 2020, Cain 2020, CellChatDB v2, CellTalkDB, ConnectomeDB2025, Ding 2016, LIANA mouse consensus, NicheNet v1, OmniPath ligrecextra, Skelly 2018; EPHB signalling; cell-cell contact; stimulation; membrane ligand; curators' verdict: correct; PMID 15114347, 10518221, 12051776, 16357318, 22568954, 24348920, 7534404, 9718367, 26481148, 33961781, 24003208, 16867992, 18988627, 9576626, 11114742, 23331499
Ephb6 (Ephrin type-B receptor 6): listed by Baccin 2020, Cain 2020, CellTalkDB, ConnectomeDB2025, Ding 2016, LIANA mouse consensus, NicheNet v1, OmniPath ligrecextra, Skelly 2018; membrane ligand; curators' verdict: not expressed; PMID 10648835, 22568954
Epha3 (Ephrin type-A receptor 3): listed by Baccin 2020, Cain 2020, CellTalkDB, ConnectomeDB2025, Ding 2016, LIANA mouse consensus, NicheNet v1, Skelly 2018; inferred from the human pair; predicted; membrane ligand; curators' verdict: not expressed; PMID 8559144
Epha6 (Ephrin type-A receptor 6): listed by Baccin 2020, Cain 2020, CellTalkDB, ConnectomeDB2025, LIANA mouse consensus, NicheNet v1, Skelly 2018; inferred from the human pair; predicted; membrane ligand; curators' verdict: not expressed; PMID 10648835
Grm1 (Metabotropic glutamate receptor 1): listed by Baccin 2020, Cain 2020, ConnectomeDB2025, LIANA mouse consensus, OmniPath ligrecextra, Skelly 2018; inferred from the human pair; membrane ligand; curators' verdict: not expressed; PMID 15745950
Grm5 (Metabotropic glutamate receptor 5): listed by Baccin 2020, Cain 2020, ConnectomeDB2025, LIANA mouse consensus, OmniPath ligrecextra, Skelly 2018; inferred from the human pair; membrane ligand; curators' verdict: not expressed; PMID 15745950
Pecam1 (Platelet endothelial cell adhesion molecule): listed by Baccin 2020, Cain 2020, LIANA mouse consensus, NicheNet v1, OmniPath ligrecextra, Skelly 2018; predicted; membrane ligand; curators' verdict: irrelevant; PMID 16357318
Rhbdl2 (Rhomboid-related protein 2): listed by Baccin 2020, Cain 2020, LIANA mouse consensus, OmniPath ligrecextra, Skelly 2018; membrane ligand; curators' verdict: incorrect; PMID 15047175
Epha7 (Ephrin type-A receptor 7): listed by CellTalkDB, NicheNet v1; predicted; PMID 25139858
A0A338P6A7: listed by OmniPath ligrecextra; stimulation; PMID 8559144, 23331499, 9195962, 32589946
Epha1 (Ephrin type-A receptor 1): listed by NicheNet v1; predicted
Epha2 (Ephrin type-A receptor 2): listed by NicheNet v1; predicted
Epha5 (Ephrin type-A receptor 5): listed by NicheNet v1; predicted
Epha8 (Ephrin type-A receptor 8): listed by NicheNet v1; predicted
Flt4 (Vascular endothelial growth factor receptor 3): listed by NicheNet v1; predicted
Fzd5 (Frizzled-5): listed by NicheNet v1; predicted
Fzd6 (Frizzled-6): listed by NicheNet v1; predicted
Insr (Insulin receptor): listed by NicheNet v1; predicted
Lrp2 (Low-density lipoprotein receptor-related protein 2): listed by NicheNet v1; predicted
Lrp6 (Low-density lipoprotein receptor-related protein 6): listed by NicheNet v1; predicted
Lrp8 (Low-density lipoprotein receptor-related protein 8): listed by NicheNet v1; predicted
Ror2 (Tyrosine-protein kinase transmembrane receptor ROR2): listed by NicheNet v1; predicted
Sdc1 (Syndecan-1): listed by NicheNet v1; predicted
Sdc2 (Syndecan-2): listed by NicheNet v1; predicted
Unc5c (Netrin receptor UNC5C): listed by NicheNet v1; predicted